Reaction: Nostoxanthin = Caloxanthin
Not balanced or not checked.

The same reaction in each source database:
- KEGG: Caloxanthin <=> Nostoxanthin
- ModelSEED: Caloxanthin = Nostoxanthin

Names: R07842

Source identifiers: KEGG R07842, ModelSEED rxn07633
MetaNetX MNXR111426
